Reaction: orotate (MNXM235) + ferrocyanide (MNXM729733) = (S)-dihydroorotate (MNXM252) + ferricyanide (MNXM729731)
Not balanced or not checked.

The same reaction in each source database:
- SABIO-RK: Hexacyanoferrate(III) + L-Dihydroorotate = Orotate + Hexacyanoferrate(II)

Names: dihydroorotate oxidase (fumarate)
EC numbers: 1.3.98.1 (dihydroorotate oxidase (fumarate))
Source identifiers: SABIO-RK 11082
MetaNetX MNXR130240
